Type: natural product

Targets:
1. CYP1A1 [CYP1A1] (inhibitor, inhibition; pKi 7.4; human; PMID 21482471)
2. CYP1B1 [CYP1B1] (inhibitor, inhibition; pKi 7.8; human; PMID 21482471)

Ligand: chrysin